class o2 tetrapod specific odorant odorant odorant family 1
Organism: Homo sapiens
Source: GPCRdb, functional category of intercellular communication
Parent category: receptor

Members (29):
OR1A1, OR1A2, OR1B1, OR1C1, OR1D2, OR1D4, OR1D5, OR1E1, OR1E2, OR1E3, OR1F1, OR1G1, OR1I1, OR1J1, OR1J2, OR1J4, OR1K1, OR1L1, OR1L3, OR1L4, OR1L6, OR1L8, OR1M1, OR1N1, OR1N2, OR1P1, OR1Q1, OR1S1, OR1S2